A compound

Properties:
* Formula: C7H9O4R

Reactions:
* (3R,4R)-3-[(1S)-1-Hydroxyalkyl]-4-(hydroxymethyl)oxolan-2-one + NADP+ <=> this compound + NADPH + H+ (R11776, EC 1.1.1.413)

This compound is (3R,4R)-3-Alkanoyl-4-(hydroxymethyl)oxolan-2-one.
KEGG compound C21668

Comment:
* Generic compound in reaction hierarchy

Cross-references:
* PubChem: 350078245
